3-deoxy-D-manno-octulosonate biosynthesis in Geotalea daltonii (strain DSM 22248 / JCM 15807 / FRC-32) (Geobacter daltonii)

Class: Carbohydrate biosynthesis

Sub-pathway: 3-deoxy-D-manno-octulosonate from D-ribulose 5-phosphate
Step 2 of 3: 2-dehydro-3-deoxyphosphooctonate aldolase, gene kdsA (Geob_2274), UniProt B9M9Q6, EC 2.5.1.55
  D-arabinose 5-phosphate + phosphoenolpyruvate + H2O = 3-deoxy-alpha-D-manno-2-octulosonate-8-phosphate + phosphate [RHEA:14053]
  Location: Cytoplasm
  Evidence for the pathway: by sequence model
